Complex: Cask-Mint-Veli tripartite complex
Species: Rattus norvegicus
Database: CORUM
Description: This complex acts as a nucleation site for the assembly of proteins involved in synaptic vesicle exocytosis and synaptic junctions.
Functions: protein complex assembly; synaptic vesicle transport; synaptic vesicle exocytosis; synaptic transmission; cell adhesion; cell junction
Cell line: brain
Purification: coimmunoprecipitation; pull down
Reference: PMID 9753324

Subunits (3):
- Apba1 (amyloid beta precursor protein binding family A member 1): Amyloid beta A4 precursor protein-binding family A member 1
- Cask (calcium/calmodulin dependent serine protein kinase): Peripheral plasma membrane protein CASK
- Lin7a (lin-7 cell polarity scaffold A): Protein lin-7 homolog A
